Curated chemical-gene interactions, Comparative Toxicogenomics Database
Organism: Mus musculus

Effects on cell and tissue processes:
- Chloramphenicol inhibits the reaction [[Phenytoin results in increased androgen metabolic process] which results in increased abundance of the compound], in Brain, Microsomes (PMID 19226368)
- Ketoconazole inhibits the reaction [[Phenytoin results in increased androgen metabolic process] which results in increased abundance of the compound], in Brain, Microsomes (PMID 19226368)
- [NAD co-treated with NADP deficiency] inhibits the reaction [[Phenytoin results in increased androgen metabolic process] which results in increased abundance of the compound], in Brain, Microsomes (PMID 19226368)
- N-benzyl-1-aminobenzotriazole inhibits the reaction [[Phenytoin results in increased androgen metabolic process] which results in increased abundance of the compound], in Brain, Microsomes (PMID 19226368)
- Nifedipine inhibits the reaction [[Phenytoin results in increased androgen metabolic process] which results in increased abundance of the compound], in Brain, Microsomes (PMID 19226368)
- Orphenadrine inhibits the reaction [[Phenytoin results in increased androgen metabolic process] which results in increased abundance of the compound], in Brain, Microsomes (PMID 19226368)
- [Phenytoin results in increased androgen metabolic process] which results in increased abundance of the compound, in Brain, Microsomes (PMID 19226368)

Compound: Hydroxytestosterones (MeSH D006915)
